# TLR1-TLR10 toll-like receptor complex
Organism: Homo sapiens
Complex Portal accession: CPX-2699
Assembly: Heterodimer

Type I membrane receptor that plays a crucial role in innate immunity by recognizing conserved patterns in diverse microbial molecules including lipoproteins, lipopeptides, lipopolysaccharide, flagellin, and nucleic acids

Properties: Ligand binding causes the TLR molecules to reorient their TIR domains (IPR000157), which allow docking of TIR containing proteins, such as MYD88 (Q99836) through TIR-TIR interactions.

Gene Ontology: plasma membrane (GO:0005886); transmembrane signaling receptor activity (GO:0004888); toll-like receptor signaling pathway (GO:0002224); innate immune response (GO:0045087); receptor complex (GO:0043235)

Components:
- TLR1 (Toll-like receptor 1, UniProt Q15399), 1 copy
- TLR10 (Toll-like receptor 10, UniProt Q9BXR5), 1 copy

Evidence: physical interaction evidence used in manual assertion (ECO:0000353); intact:EBI-16877788
References: PMID 34180006, PMID 33576548